Organism: Bacillus subtilis 168
Source: DBTBS 4.1

Genes
Genes Synonyms Direction Genome position Function COG ID
ylbD
+ 1567651..1568049

 
ylbE
+ 1568065..1568304

 

Operon evidence: Genome analysis
Reference: Genbank Z98682

Promoters

Binding factor Regulation Location Absolute position Binding seq.(cis-element) Experimental evidence
SigK Promoter -38:+13 1567583..1567633 AGGCGAACACAATGCCCGACAAAACGATACATTGTAGTAGGTAACGATTTT Eichenberger P, et al. (2004): Race-PCR

Terminator

Terminator sequence Absolute position Position from stop codon Free energy [kcal/mol] Downstream of
GCGGACAAAAGATTAAAAGGCCCCGAAGAAGGGTCTTTTTTCATGCGGTC
                  >>>>>       <<<<<
1568307..1568323
3..19
-7.1
ylbE

Regulated operon: ylbDE
